9 reactions in ModelSEED biochemistry, ordered through shared intermediates.

1. rxn03909 | 1-Deoxy-D-xylulose-5-phosphate pyruvate-lyase (carboxylating) | Pyruvate + H+ + Glyceraldehyde3-phosphate <=> CO2 + 1-deoxy-D-xylulose5-phosphate | EC 2.2.1.7; dG'0 -8.1 +/- 1.3 kcal/mol (Group contribution)
2. rxn27289 | thiazole synthase | 1-deoxy-D-xylulose5-phosphate + Iminoglycine + Thiocarboxyadenylated-ThiS-Proteins <=> 2 H2O + H+ + 2-[(2R,5Z)-2-Carboxy-4-methylthiazol-5(2H)-ylidene]ethyl phosphate + Thi-S | EC 2.8.1.10
3. rxn16823 | 2-(2-carboxy-4-methylthiazol-5-yl)ethyl phosphate isomerase | 2-[(2R,5Z)-2-Carboxy-4-methylthiazol-5(2H)-ylidene]ethyl phosphate => 2-(2-Carboxy-4-methylthiazol-5-yl)ethyl phosphate | EC 5.3.99.10
4. rxn23045 | glycine oxidase | O2 + Glycine => H2O2 + Iminoglycine | EC 1.4.3.19
5. rxn23050 | RXN-12621.c | H+ + Adenylated-ThiS-Proteins + Persulfurated-L-cysteine-desulfurases <=> AMP + L-Cysteine-Desulfurases + Thiocarboxyadenylated-ThiS-Proteins
6. rxn26037 | IscS | L-Cysteine + L-Cysteine-Desulfurases <=> L-Alanine + H+ + Persulfurated-L-cysteine-desulfurases | EC 2.8.1.7
7. rxn25839 | ATP:[ThiS] adenylyltransferase | ATP + H+ + Thi-S <=> PPi + Adenylated-ThiS-Proteins | EC 2.7.7.73, 2.7.7.M15
8. rxn44355 | unnamed reaction | C15812 + Adenylated-ThiS-Proteins + Donor-H2 <=> AMP + H+ + Acceptor + L-Cysteine-Desulfurases + Thiocarboxyadenylated-ThiS-Proteins | EC 2.8.1.M3
9. rxn42413 | L-cysteine:[enzyme cysteine] sulfurtransferase | L-Cysteine + L-Cysteine-Desulfurases <=> L-Alanine + C15812

These steps belong to the MetaCyc pathway thiazole biosynthesis II (aerobic bacteria).
Classes: Thiazole Biosynthesis; Thiamine Biosynthesis; Vitamin Biosynthesis; Cofactor, Prosthetic Group, Electron Carrier, and Vitamin Biosynthesis
Contained in: superpathway of thiamine diphosphate biosynthesis II
Contains: L-alanine biosynthesis III